Organism: Bacillus thuringiensis (strain Al Hakam)

Sub-pathway: 5-amino-1-(5-phospho-D-ribosyl)imidazole from N(2)-formyl-N(1)-(5-phospho-D-ribosyl)glycinamide
Step 1 of 2: Phosphoribosylformylglycinamidine synthase subunit PurL, gene purL (BALH_0288), UniProt A0R8Z6, EC 6.3.5.3
  N(2)-formyl-N(1)-(5-phospho-beta-D-ribosyl)glycinamide + L-glutamine + ATP + H2O = 2-formamido-N(1)-(5-O-phospho-beta-D-ribosyl)acetamidine + L-glutamate + ADP + phosphate + H(+) [RHEA:17129]
  Location: Cytoplasm
  Evidence for the pathway: by sequence model
Step 1 of 2: Phosphoribosylformylglycinamidine synthase subunit PurQ, gene purQ (BALH_0287), UniProt A0R8Z5, EC 6.3.5.3, 3.5.1.2
  N(2)-formyl-N(1)-(5-phospho-beta-D-ribosyl)glycinamide + L-glutamine + ATP + H2O = 2-formamido-N(1)-(5-O-phospho-beta-D-ribosyl)acetamidine + L-glutamate + ADP + phosphate + H(+) [RHEA:17129]
  L-glutamine + H2O = L-glutamate + NH4(+) [RHEA:15889]
  Location: Cytoplasm
  Function: Part of the phosphoribosylformylglycinamidine synthase complex involved in the purines biosynthetic pathway. Catalyzes the ATP-dependent conversion of formylglycinamide ribonucleotide (FGAR) and glutamine to yield formylglycinamidine ribonucleotide (FGAM) and glutamate. The FGAM synthase complex is composed of three subunits. PurQ produces an ammonia molecule by converting glutamine to glutamate. PurL transfers the ammonia molecule to FGAR to form FGAM in an ATP-dependent manner. PurS interacts with PurQ and PurL and is thought to assist in the transfer of the ammonia molecule from PurQ to PurL.
  Evidence for the pathway: by sequence model
Step 2 of 2: Phosphoribosylformylglycinamidine cyclo-ligase, gene purM (BALH_0290), UniProt A0R8Z8, EC 6.3.3.1
  2-formamido-N(1)-(5-O-phospho-beta-D-ribosyl)acetamidine + ATP = 5-amino-1-(5-phospho-beta-D-ribosyl)imidazole + ADP + phosphate + H(+) [RHEA:23032]
  Location: Cytoplasm
  Evidence for the pathway: by sequence model

Sub-pathway: 5-formamido-1-(5-phospho-D-ribosyl)imidazole-4-carboxamide from 5-amino-1-(5-phospho-D-ribosyl)imidazole-4-carboxamide (10-formyl THF route)
Step 1 of 1: Bifunctional purine biosynthesis protein PurH, gene purH (BALH_0292), UniProt A0R900, EC 2.1.2.3, 3.5.4.10
  (6R)-10-formyltetrahydrofolate + 5-amino-1-(5-phospho-beta-D-ribosyl)imidazole-4-carboxamide = 5-formamido-1-(5-phospho-D-ribosyl)imidazole-4-carboxamide + (6S)-5,6,7,8-tetrahydrofolate [RHEA:22192]
  IMP + H2O = 5-formamido-1-(5-phospho-D-ribosyl)imidazole-4-carboxamide [RHEA:18445]
  Evidence for the pathway: by sequence model

Sub-pathway: IMP from 5-formamido-1-(5-phospho-D-ribosyl)imidazole-4-carboxamide
Step 1 of 1: Bifunctional purine biosynthesis protein PurH, gene purH (BALH_0292), UniProt A0R900, EC 2.1.2.3, 3.5.4.10
  (6R)-10-formyltetrahydrofolate + 5-amino-1-(5-phospho-beta-D-ribosyl)imidazole-4-carboxamide = 5-formamido-1-(5-phospho-D-ribosyl)imidazole-4-carboxamide + (6S)-5,6,7,8-tetrahydrofolate [RHEA:22192]
  IMP + H2O = 5-formamido-1-(5-phospho-D-ribosyl)imidazole-4-carboxamide [RHEA:18445]
  Evidence for the pathway: by sequence model

Pathway: IMP biosynthesis via de novo pathway (purine metabolism) in Bacillus thuringiensis (strain Al Hakam).
